snord78 (ZFIN:ZDB-SNORNAG-120309-4)
Organism: Danio rerio
Type: Gene Ontology causal activity model

Annotated activities:
- ZDB-SNORNAG-120309-4 acts causally upstream of or within embryonic morphogenesis [PMID 21908402]